MAPK1 (mitogen-activated protein kinase 1)
Signalling relations curated in SPIKE. Organism: Homo sapiens.

Member of: ERK (family); ERK1/2 (family); MEK2:ERK-2 (complex)
Upstream: TUB activates (+) MAPK1 [Kong 2009, PMID 19114066]
Upstream: MYC inhibits (-) MAPK1 by transcription regulation. MYC putative target genes [Zeller 2006, PMID 17093053]
Upstream: DAPK1 inhibits (-) MAPK1 by phosphorylation [Chen 2005, PMID 15616583]
Upstream: MAP2K1 activates (+) MAPK1 by phosphorylation [Bissonauth 2006, PMID 16887817]
Upstream: melatonin-MTNR1B activates (+) MAPK1 by dephosphorylation [Luchetti 2009, PMID 18930812]
Upstream: Melatonin-MTNR1A activates (+) MAPK1 [Luchetti 2009, PMID 18930812]
Upstream: MTNR1A activates (+) MAPK1 [Luchetti 2009, PMID 18930812]
Upstream: Viral dsRNA:TLR3:TRIF:TRAF6:TAK1:TAB1:TAB2 Complex activates (+) MAPK1 by phosphorylation. At the beginning of this reaction, 1 molecule of 'ATP', and 1 molecule of 'MAPK1' are present. At the end of this reaction, 1 molecule of 'MAPK1-P', and 1 molecule of 'ADP' are present.

This reaction takes place in the 'cytosol' and  is mediated by the 'protein kinase activity' of 'Activated TRAF6:Phospho-TAK1:TAB1:Phospho-Tab2 Complex'.
Generated from reactome catalysis protein_kinase_activity_of_Activated_TRAF6_Phospho_TAK1_TAB1_Phospho_Tab2_Complex__cytosol_1 and reaction TRAF6:Phosho-TAK1:Tab1:PhosphoTAB2 mediated phosphorylation of MAPK1/p38 [Lee, RJ 1999, PMID 10066798]
Upstream: PRKCA activates (+) MAPK1 by indirect [Shatos 2009, PMID 19074803]
Upstream: LCK activates (+) MAPK1 by phosphorylation [Taieb 1995, PMID 7499846]
Upstream: MAPK14 inhibits (-) MAPK1 by transcription regulation [Zhang 2001, PMID 11238443]
Upstream: ARAF activates (+) MAPK1 by phosphorylation [Junttila 2008, PMID 18039929]
Upstream: MAP2K2 activates (+) MAPK1 by phosphorylation [Junttila 2008, PMID 18039929]
Downstream: MAPK1 activates (+) GABPA [Kong 2009, PMID 19114066]
Downstream: MAPK1 activates (+) RPS6KA1 by phosphorylation [Zhao 1996, PMID 8939914] [Smith 1999, PMID 9915826]
Downstream: MAPK1 activates (+) RPS6KA3 by phosphorylation [Smith 1999, PMID 9915826] [Zhao 1996, PMID 8939914]
Downstream: MAPK1 activates (+) DAPK1 by phosphorylation [Chen 2005, PMID 15616583]
Downstream: MAPK1 activates (+) RPTOR by phosphorylation [Carriere 2011, PMID 21071439]
Downstream: MAPK1 inhibits (-) BCL2L11 by phosphorylation [Puthalakath 2007, PMID 17604722]
Downstream: MAPK1 activates (+) CEBPB by phosphorylation [Fan 2009, PMID 19443782]
Downstream: MAPK1 activates (+) ATF2 by phosphorylation. At the beginning of this reaction, 1 molecule of 'ATP', and 1 molecule of 'ATF-2' are present. At the end of this reaction, 1 molecule of 'ADP', and 1 molecule of 'ATF-2-P' are present.

This reaction is mediated by the 'protein kinase activity' of 'MAPK1-P'.
Generated from reactome catalysis protein_kinase_activity_of_MAPK1_P__cytosol_ and reaction Phosphorylated MAPK1 phosphorylates ATF-2 [Martin-Blanco, E 2000, PMID 10878576]
Downstream: MAPK1 activates (+) MITF by phosphorylation [Hemesath 1998, PMID 9440696]
Downstream: MAPK1 activates (+) HIF1A by phosphorylation [Richard 1999, PMID 10551817]
Downstream: MAPK1 inhibits (-) NR4A1 by phosphorylation [Slagsvold 2002, PMID 11883936]
Downstream: MAPK1 inhibits (-) FRS2 by phosphorylation [Wu 2003, PMID 12974390]
Downstream: MAPK1 regulates (effect not stated) PTPN5 by phosphorylation [Pulido 1998, PMID 9857190]
Downstream: MAPK1 activates (+) ELK1 by phosphorylation [Hashimoto 1998, PMID 9763608]
Downstream: MAPK1 inhibits (-) BCL6 by phosphorylation [Niu 1998, PMID 9649500]
Downstream: MAPK1 activates (+) GATA2 by phosphorylation [Towatari 1995, PMID 7876160]
Downstream: MAPK1 inhibits (-) GAB2 by phosphorylation [Arnaud 2004, PMID 15356145]
Downstream: MAPK1 activates (+) PLCB1 by phosphorylation [Vitale 2001, PMID 11481231]
Downstream: MAPK1 activates (+) BCL2 by phosphorylation [Deng 2000, PMID 10677502]
Downstream: MAPK1 activates (+) GATA1 by phosphorylation [Yu 2005, PMID 15967790]
Downstream: MAPK1 inhibits (-) CDK1 by phosphorylation [Okabe 2006, PMID 17205132]
Downstream: MAPK1 inhibits (-) CASP9 by phosphorylation [Allan 2003, PMID 12792650]
Downstream: MAPK1 activates (+) STAT3 by phosphorylation [Fung 2003, PMID 12681450] [Chen 2008, PMID 18448488]
Interacts with: ATF2 [PMID 7737129]; CTSD (Y2H) [PMID 18624398]; BCL2 (IP) [PMID 15225643]; PACSIN3 (Y2H) [PMID 17145710]; YBX1 [PMID 16198352]; FOXO3 [PMID 10102273]; MAPK14 [PMID 12697810]; TPR (IP) [PMID 12594221]; IER3 [PMID 16456541]; GORASP2 (IP) [PMID 16713569]; MBP [PMID 17255944]; FCGR2B [PMID 15081531]; TNIP1 (IP) [PMID 12220502, 16713569]; MTPN (Y2H) [PMID 20936779]; CASP8 (IP) [PMID 17290218]; STAT3 [PMID 11780390]; STAT6 [PMID 17433443]; VAV1 [PMID 9013873]; EGFR [PMID 12556561]; KLF11 (IP) [PMID 16713569]; CAV1 [PMID 2388423]; IFI35 (Y2H) [PMID 18624398]; C1QBP (IP) [PMID 16713569]; YBX3 [PMID 16198352]; ELK1 (Y2H) [PMID 11279280, 17145710]
Interacts with: COPS5 (IP) [PMID 16713569]; KLHL8 (IP) [PMID 16713569]; FOXM1 [PMID 15671063]; SNORD24 [PMID 18616943]; DUSP1 (Y2H) [PMID 16286470, 17145710]; PTPN5 [PMID 9857190]; PTPRJ (IP) [PMID 19494114]; PTPRR (IP) [PMID 9857190]; LCK [PMID 7499846, 8626561]; TNIK (Y2H) [PMID 17145710]; RPS6KA2 [PMID 12832467]; HLA-B (Y2H) [PMID 17145710, 17353931]; PEA15 (IP) [PMID 17255949]; GAB1 [PMID 12008033]; GAB2 [PMID 12008033]; CMTM3 [PMID 15087455]; GAPDH (Y2H) [PMID 18624398]; PPP2R5C [PMID 16456541]; MAP2K1 [PMID 8670897, 17255949]